1-chloro-4-nitrosobenzene (cpd25584) in ModelSEED biochemistry

formula C6H4ClNO, charge 0, mass 141.0; SMILES O=Nc1ccc(Cl)cc1; InChIKey IEYSGPZUULPJPQ-UHFFFAOYSA-N

Synonyms: 4-chloronitrosobenzene; p-chloronitrosobenzene; p-nitrobenzyl chloride; p-nitrosochlorobenzene

MetaCyc CPD-9155

Formed in:
- NADPH + H+ + 4-Chloronitrobenzene => H2O + NADP + 1-chloro-4-nitrosobenzene (rxn25180)
Consumed in:
- NADPH + H+ + 1-chloro-4-nitrosobenzene <=> NADP + 1-chloro-4-hydroxylaminobenzene (rxn25181)